ALKBH1: innate immunity interactions
Curated in InnateDB. Organism: Homo sapiens.

ALKBH1 interacts with EGR1 (physical association; ALKBH1 dna). chromatin immunoprecipitation assay, prostate cancer cell line, PMID 19032775